Pathway: L-phenylalanine degradation
Organism: Burkholderia mallei (strain NCTC 10229)

Class: Amino-acid degradation

Sub-pathway: acetoacetate and fumarate from L-phenylalanine
Step 4 of 6: Homogentisate 1,2-dioxygenase, gene hmgA (BMA10229_A2688), UniProt A2S9M1, EC 1.13.11.5
  homogentisate + O2 = 4-maleylacetoacetate + H(+) [RHEA:15449]
  Cofactors: Fe cation
  Evidence for the pathway: by sequence model
